An enzyme

Reaction
  cyclohexane-1-carboxylate + 2 reduced ferredoxin [iron-sulfur] cluster + O2 + 2 H+ = trans-4-hydroxycyclohexane-1-carboxylate + 2 oxidized ferredoxin [iron-sulfur] cluster + H2O

Reactions in KEGG
  Cyclohexane-1-carboxylate + 2 Reduced ferredoxin + Oxygen + 2 H+ <=> trans-4-Hydroxycyclohexanecarboxylate + 2 Oxidized ferredoxin + H2O (R13327)

Substrates
  cyclohexane-1-carboxylate; reduced ferredoxin [iron-sulfur] cluster; O2; H+

Products
  trans-4-hydroxycyclohexane-1-carboxylate; oxidized ferredoxin [iron-sulfur] cluster; H2O

Pathways
  Benzoate degradation (map00362)
  Microbial metabolism in diverse environments (map01120)

This enzyme is cyclohexane-1-carboxylate 4-trans-hydroxylase.
EC 1.14.15.40
Class: Oxidoreductases > Acting on paired donors, with incorporation or reduction of molecular oxygen > With reduced iron-sulfur protein as one donor, and incorporation of one atom of oxygen into the other donor
Systematic name: cyclohexane-1-carboxylate,ferredoxin:oxygen oxidoreductase (4-trans-hydroxylating)
Also called: chcAa (gene name)

Comment
  The enzyme, characterized from the bacterium Corynebacterium cyclohexanicum, is a cytochrome P-450 enzyme that participates in the degradation pathway of cyclohexane-1-carboxylate. The initial source of the electrons is NADH, which transfers the electrons to a specific [2Fe-2S] ferredoxin via a dedicated EC 1.18.1.3, ferredoxin---NAD+ reductase.

Orthologs
  cyclohexane-1-carboxylate 4-trans-hydroxylase (chcAa, K27672)

History
  EC 1.14.15.40 created 2024

References
  Yamamoto T et al. Identification and characterization of a chc gene cluster responsible for the aromatization pathway of cyclohexanecarboxylate degradation in Sinomonas cyclohexanicum ATCC 51369. J Biosci Bioeng 132:621-629 (2021) PMID:34583900
